Organism: Bos taurus
Assembly: Homotrimer

Components:
COL5A1 (UniProt G3MZI7), 3 copies

Evidence: biological system reconstruction evidence based on orthology evidence used in manual assertion (ECO:0005544)
References: PMID 1916105, PMID 17876790, PMID 29853175

Complex: Collagen type V trimer variant 3
Complex Portal accession: CPX-5
Also called: Type V collagen variant 3

Form the fibrils of tendon, ligaments and bones, also present in skin. In bones the fibrils are mineralized with calcium hydroxyapatite.

Properties: Triple-helices consisting of about 1000 amino acids per chain forming a coiled coil structure. Each polypeptide forms a left-handed helix in which every third residue, glycine, comes into the centre of the superhelix. Propeptides (telopeptides) at both ends of the molecular precursor undergo highly complex fibrillogenesis but a significant globular region remains uncleaved. Type V collagens are located within heterotypic fibrils and might actually constitute the core of fibrils.

Gene Ontology: extracellular matrix structural constituent (GO:0005201); collagen type V trimer (GO:0005588); collagen fibril organization (GO:0030199)